# intraflagellar transport protein 122
KEGG ortholog K19656
Symbol: IFT122

## Diseases
Cranioectodermal dysplasia (H00529)

## Functional classification
KEGG Orthology (KO) > Brite Hierarchies > Protein families: signaling and cellular processes > Cilium and associated proteins
Cilium and associated proteins > Primary cilia and associated proteins > Intraflagellar transport (IFT) complex A

## Genes in model organisms
Homo sapiens (human): IFT122
Mus musculus (house mouse): Ift122
Drosophila melanogaster (fruit fly): Oseg1
Caenorhabditis elegans (nematode): daf-10
Rattus norvegicus (rat): Ift122
Danio rerio (zebrafish): ift122

## References
Ocbina PJ et al. Complex interactions between genes controlling trafficking in primary cilia. Nat Genet 43:547-53 (2011) doi:10.1038/ng.832
Walczak-Sztulpa J et al. Cranioectodermal Dysplasia, Sensenbrenner syndrome, is a ciliopathy caused by mutations in the IFT122 gene. Am J Hum Genet 86:949-56 (2010) doi:10.1016/j.ajhg.2010.04.012
